The Bursal Disease Virus Pore-Forming Peptide, Pep46 (Pep46) Family (TC 1.A.59)
============================================================

Transporter Classification Database family. Class 1: Channels/Pores; subclass 1.A: α-Type Channels.

Double-stranded RNA (dsRNA) virions constitute transcriptionally competent machines that must translocate across cell membranes to function within the cytoplasm. Birnaviruses are unique among dsRNA viruses because they possess a single shell competent for entry. Infectious bursal disease virus, a non-enveloped virus, possesses a capsid-associated peptide that deforms and perforates biological membranes. One of its four structural peptides, pep46 (a 46-amino-acid amphiphillic peptide) deforms synthetic membranes and induces pores visualized by electron cryomicroscopy, having a diameter of less than 10 nm. Using both biological and synthetic membranes, the pore-forming domain of pep46 was identified as its N terminal moiety (pep22) (Galloux et al., 2007). The N and C termini of pep22 are shown to be accessible during membrane destabilization and pore formation. Pep46 inserts into micelles and displays a cis-trans proline isomerization at position 16 that is required for pore formation. The amphiphilicity and proline isomerization of pep46 are both essential to the viral cycle. Virus infectivity and its membrane activity (probably because of the release of pep46 from virions) are controlled differently by calcium concentration, suggesting that entry is performed in two steps, endocytosis followed by endosome permeablization. The entry pathway of infectious bursal disease virus involves (1) entry into endosomes, (2) the lowering of the calcium concentration in endosomes containing viruses, and (3) the release of pep46 which induces the formation of pores in the endosomal membrane. The NMR structure of Pep46 is known.

The transport reaction catalyzed by Pep46 is:

ions (out) ions (in).